Operon: Cytosine Transport (SMP0002137, PW002183)

Organism: Escherichia coli
Category: Metabolite Pathway / Signaling

Description:
The codBA operon in E. coli contains two genes which encode proteins involved in cytosine entry into the cell, as well as its deamination. The operon can be activated by the bining of nitrogen assimilation regulatory protein Nac, which activates transcription at the promoter in the case of low nitrogen levels in the cell. With this operon activated, cytosine can be broken down into the nitrogen source, and can even be the sole nitrogen source if necessary. The operon can also be deactivated by the binding of the PurR transcriptional repressor to the promoter. This repressor is activated by a purine such as guanine, or its derivatives such as hypoxanthine. The first gene in the operon, codB, encodes cytosine permease, an enzyme that is necessary for cytosine to be able to enter the cell. The second gene, codA, encodes cytosine deaminase, an enzyme that catalyzes the deamination of cytosine into uracil, with the addition of a water molecule.

Proteins:
DNA-directed RNA polymerase subunit beta (rpoB, P0A8V2); DNA-directed RNA polymerase subunit beta' (rpoC, P0A8T7); RNA polymerase, sigma 70 (sigma D) factor (rpoD, P00579); DNA-directed RNA polymerase subunit alpha (rpoA, P0A7Z4)

Steps:
1. RNA polymerase sigma 70 (rpoC, rpoB, rpoA, rpoD) => RNA polymerase sigma 70 (rpoC, rpoB, rpoA, rpoD) (the change is not specified)
2. RNA polymerase sigma 70 (rpoC, rpoB, rpoA, rpoD) => Promoter + RNA polymerase sigma 70 (rpoC, rpoB, rpoA, rpoD)

References:
PMID 1640834, PMID 7500333, PMID 12700271, PMID 2673119, PMID 9278503, PMID 16738553, PMID 8450832, PMID 9495755, PMID 9097040, PMID 3058704, PMID 2404765, PMID 9097039